Reaction: Extracellular lipopolysaccharide group O:53 with a long O antigen polysaccharide (MNXM1092160) + undecaprenyl diphosphate (MNXM1364680) = Periplasmic O antigen group O:53 polysaccharide with a long chain length (25 repeat units) (MNXM1092368) + Core oligosaccharide lipid A (MNXM47647)
Not balanced or not checked.
Compounds:
- Extracellular lipopolysaccharide group O:53 with a long O antigen polysaccharide (MNXM1092160; biggM:LPS53_ST)
- undecaprenyl diphosphate (MNXM1364680; chebi:53042), C55H92O7P2, charge 0, SMILES CC(C)=CCCC(C)=CCCC(C)=CCCC(C)=CCCC(C)=CCCC(C)=CCCC(C)=CCCC(C)=CCCC(C)=CCCC(C)=CCCC(C)=CCOP(=O)(O)OP(=O)(O)O
- Periplasmic O antigen group O:53 polysaccharide with a long chain length (25 repeat units) (MNXM1092368; biggM:OA53_ST)
- Core oligosaccharide lipid A (MNXM47647; biggM:colipa), C176H307N2O100P4, charge -7, SMILES CCCCCCCCCCCCCC(=O)OC(CCCCCCCCCCC)CC(=O)OC1C(NC(=O)CC(CCCCCCCCCCC)OC(=O)CCCCCCCCCCC)C(OCC2OC(OP(=O)([O-])O)C(NC(=O)CC(O)CCCCCCCCCCC)C(OC(=O)CC(O)CCCCCCCCCCC)C2O)OC(COC2(C(=O)[O-])CC(OC3(C(=O)[O-])CC(OC4(C(=O)[O-])CC(O)C(O)C(C(O)CO)O4)C(OC4OC(C)C(O)C(O)C4O)C(C(O)CO)O3)C(OC3OC(C(O)CO)C(OP(=O)([O-])O)C(OC4OC(C(O)COC5OC(C(O)CO)C(O)C(O)C5O)C(OP(=O)([O-])O)C(OC5OC(COC6OC(CO)C(O)C(O)C6O)C(O)C(OC6OC(CO)C(O)C(O)C6OC6OC(COC7OC(C(O)CO)C(O)C(O)C7O)C(O)C(O)C6O)C5O)C4O)C3O)C(C(O)CO)O2)C1OP(=O)([O-])O

The same reaction in each source database:
- BiGG: H+ + Undecaprenyl diphosphate + Extracellular lipopolysaccharide group O:53 with a long O antigen polysaccharide = Core oligosaccharide lipid A + Periplasmic O antigen group O:53 polysaccharide with a long chain length (25 repeat units)

Names: Short O-antigen polysaccharide consisting of 15 repeat units group O:53 to lipopolysaccharide ligase

Source identifiers: BiGG OA53LST
MetaNetX MNXR160020
